# FAM210A
Organism: Homo sapiens
Identifier: Q96ND0
Protein name: Mitochondrial inner membrane scaffold 1

Regulation collected from pathway and interaction resources:
1. HIF1A (Hypoxia-inducible factor 1-alpha) regulates transcription of FAM210A [ARACNe-GTEx, HOCOMOCO, HTRIdb, PAZAR, DoRothEA confidence B; PMID 19828020]

Intercellular roles and location: intracellular, transmembrane, transmembrane predicted